Steroid biosynthesis in Monkeypox virus (MPXV)

Class: Lipid metabolism

Member: 3 beta-hydroxysteroid dehydrogenase/Delta 5-->4-isomerase, gene OPG174, UniProt A0A7H0DNE2, EC 1.1.1.145, 5.3.3.1
  a 3beta-hydroxy-Delta(5)-steroid + NAD(+) = a 3-oxo-Delta(5)-steroid + NADH + H(+) [RHEA:24076]
  a 3-oxo-Delta(5)-steroid = a 3-oxo-Delta(4)-steroid [RHEA:14709]
  Function: Catalyzes the oxidative conversion of Delta(5)-ene-3-beta-hydroxy steroid, and the oxidative conversion of ketosteroids. The 3-beta-HSD enzymatic system plays a crucial role in the biosynthesis of all classes of hormonal steroids. During viral infection, steroid production contributes to virulence by inhibiting the host inflammatory response.
  Evidence for the pathway: by similarity
